ndp (ZFIN:ZDB-GENE-060216-2)
GO-CAM causal activity model. Organism: Danio rerio.

Annotated activities:
- ndp acts causally upstream of or within retina vasculature development in camera-type eye [mutant phenotype: PMID 26908610]